Pathway figure: Signaling networks upregulated in migrating neuroblasts
Paper: Major Signaling Pathways in Migrating Neuroblasts. Konstantin Khodosevich, et al. Front Mol Neurosci. 2009;2:7. PMC2724029, F5
Possible Homo sapiens genes, matched automatically to the figure's text: KALRN, EPB41L3, CHN2, KLHL2, ARHGEF7, TRIO, MCF2L, VAV2, DIXDC1, MAP3K13, MAP3K4, MAP2K4, UNK, ATF2

Caption: Signaling networks upregulated in migrating neuroblasts. (A) Growth factor signaling network. (B) and (C) MAPK signaling network. (C) is simplified version of (B). Networks were identified by Ingenuity Pathway Analysis and subsequently modified using Bibliosphere, PathwayArchitect, GO and pathway databases. The intensity of the red color indicates the extent of gene upregulation. Connecting lines with arrowheads indicate activation of proteins, without arrowheads protein–protein interaction. Continuous and dashed lines are direct and indirect activation/interaction, respectively. For node description see Figure .
